A mathematical model

Component Pha
  values: Pha = 0.098, V_M2 = 0.6 per minute, alpha = 9, Glc = 10000 micromolar, K_2 = 0.2, K_a1 = 10000 micromolar, K_a2 = 10000 micromolar
  d(Pha)/dtime = V_1 * (1 - Pha) / (K_1 + 1 - Pha) - V_M2 * (1 + alpha * Glc / (K_a1 + Glc)) * Pha / (K_2 / (1 + Glc / K_a2) + Pha)
Component V_1
  values: V_M1 = 1.5 per minute, gamma = 9, K_a5 = 0.5 micromolar
  V_1 = V_M1 * (1 + gamma * Z^4 / (K_a5^4 + Z^4))
Component K_1
  values: K_11 = 0.1, K_a6 = 0.5 micromolar
  K_1 = K_11 / (1 + Z^4 / K_a6^4)
Component Z
  values: A = 0.3 micromolar, B = 0.25 micromolar, v = 1 per minute
  Z = A + B * sin(2 * pi * v * time)

This is Model Status (CellML model, repository Biosimulant/models).

Publication: PMID 11093832

Made in COR. Model a runs in OpenCell to recreate results from published paper but model b does not reproduce results. CellML files are based on equations 1-3 (a) and 1 and 4-8 (b).
ABSTRACT: Cytosolic calcium plays a crucial role as a second messenger in cellular signalling. Various cell types, including hepatocytes, display Ca(2+)oscillations when stimulated by an extracellular signal. However, the biological relevance of this temporal organization remains unclear. In this paper, we investigate theoretically the effect of Ca(2+)oscillations on a particular example of cell regulation: the phosphorylation-dephosphorylation cycle controlling the activation of glycogen phosphorylase in hepatocytes. By modelling periodic sinusoidal variations in the intracellular Ca(2+)concentration, we show that Ca(2+)oscillations reduce the threshold for the activation of the enzyme. Furthermore, as the activation of a given enzyme depends on the kinetics of its phosphorylation-dephosphorylation cycle, specificity can be encoded by the oscillation frequency. Finally, using a model for signal-induced Ca(2+)oscillations based on Ca(2+)-induced Ca(2+)release, we show that realistic Ca(2+)oscillations can potentiate the response to a hormonal stimulation. These results indicate that Ca(2+)oscillations in hepatocytes could contribute to increase the efficiency and specificity of cellular signalling, as shown experimentally for gene expression in lymphocytes (Dolmetsch et al., 1998).
The complete original paper reference is cited below:
Activation of the Liver Glycogen Phosphorylase by Ca2+ Oscillations: a Theoretical Study, David Gall et al, 2009, Activation of the Liver Glycogen Phosphorylase by Ca2+ Oscillations: a Theoretical Study , 207, 445-454. PubMed ID: 11093832